Organism: Homo sapiens
EC: 2.4.2.42
Specific function: Glycosyltransferase which elongates the O-linked glucose attached to EGF-like repeats in the extracellular domain of Notch proteins by catalyzing the addition of xylose.

Reactions
UDP-D-Xylose + beta-D-glucosyl-R = Uridine 5'-diphosphate + alpha-D-xylose-(1->3)-beta-D-glucosyl-R (experimental data)

Associated metabolites
UDP-D-Xylose; Uridine 5'-diphosphate

Pathways
Other types of O-glycan biosynthesis (map00514)

Gene Ontology
Biological process: chondroitin sulfate metabolic process; O-glycan processing
Cellular component: integral to membrane; Golgi membrane
Molecular function: UDP-xylosyltransferase activity

Protein: Glucoside xylosyltransferase 1 (gene GXYLT1, UniProt Q4G148, HMDBP11771, locus 12q12); also called Glycosyltransferase 8 domain-containing protein 3